Thiamine biosynthesis, plants, AIR (+ NAD+) => TMP/thiamine/TPP
KEGG module M00897
Class: Pathway modules > Metabolism of cofactors and vitamins > Cofactor and vitamin metabolism

## Reaction steps
1) Glycine + NAD+ => ADP-5-ethyl-4-methylthiazole-2-carboxylate. NAD+ + Glycine + [Protein]-L-cysteine <=> ADP-5-ethyl-4-methylthiazole-2-carboxylate + Nicotinamide + [Protein]-dehydroalanine + 3 H2O (R10685, EC 2.4.2.60); catalysed by cysteine-dependent adenosine diphosphate thiazole synthase (THI4, THI1, K03146). Genes: budding yeast THI4; Arabidopsis THI1.
2) ADP-5-ethyl-4-methylthiazole-2-carboxylate => 2-(2-Carboxy-4-methylthiazol-5-yl)ethyl phosphate. ADP-5-ethyl-4-methylthiazole-2-carboxylate + H2O <=> 2-(2-Carboxy-4-methylthiazol-5-yl)ethyl phosphate + AMP (R10711).
3) New starting compound: Aminoimidazole ribotide => 4-Amino-2-methyl-5-(phosphooxymethyl)pyrimidine. Aminoimidazole ribotide + S-Adenosyl-L-methionine <=> 4-Amino-2-methyl-5-(phosphooxymethyl)pyrimidine + 5'-Deoxyadenosine + L-Methionine + Formate + CO (R03472, EC 4.1.99.17); catalysed by phosphomethylpyrimidine synthase (thiC, K03147). Genes: Arabidopsis THIC; E. coli thiC.
4) 4-Amino-2-methyl-5-(phosphooxymethyl)pyrimidine => 4-Amino-5-hydroxymethyl-2-methylpyrimidine diphosphate. ATP + 4-Amino-2-methyl-5-(phosphooxymethyl)pyrimidine <=> ADP + 4-Amino-5-hydroxymethyl-2-methylpyrimidine diphosphate (R04509, EC 2.7.4.7); catalysed by hydroxymethylpyrimidine kinase / phosphomethylpyrimidine kinase / thiamine-phosphate diphosphorylase (thiDE, K14153). Genes: Arabidopsis TH1.
5) 4-Amino-5-hydroxymethyl-2-methylpyrimidine diphosphate + 2-(2-Carboxy-4-methylthiazol-5-yl)ethyl phosphate => Thiamin monophosphate. 4-Amino-5-hydroxymethyl-2-methylpyrimidine diphosphate + 2-(2-Carboxy-4-methylthiazol-5-yl)ethyl phosphate <=> Thiamin monophosphate + Diphosphate + CO2 (R10712, EC 2.5.1.3); catalysed by hydroxymethylpyrimidine kinase / phosphomethylpyrimidine kinase / thiamine-phosphate diphosphorylase (thiDE, K14153). Genes: Arabidopsis TH1.
6) Thiamin monophosphate => Thiamine. Thiamin monophosphate + H2O <=> Thiamine + Orthophosphate (R02135, EC 3.1.3.1, 3.1.3.100, 3.1.3.2); catalysed by thiamine phosphate phosphatase / amino-HMP aminohydrolase (TH2, K22911). Genes: Arabidopsis AT5G32470.
7) Thiamine => Thiamin diphosphate. ATP + Thiamine <=> AMP + Thiamin diphosphate (R00619, EC 2.7.6.2); catalysed by thiamine pyrophosphokinase (thiN, TPK1, K00949). Genes: human TPK1; budding yeast THI80; Arabidopsis TPK1, TPK2.

## Required orthologs, block by block
1) cysteine-dependent adenosine diphosphate thiazole synthase (THI4, THI1, K03146)
2) phosphomethylpyrimidine synthase (thiC, K03147)
3) hydroxymethylpyrimidine kinase / phosphomethylpyrimidine kinase / thiamine-phosphate diphosphorylase (thiDE, K14153)
4) thiamine phosphate phosphatase / amino-HMP aminohydrolase (TH2, K22911)
5) thiamine pyrophosphokinase (thiN, TPK1, K00949)

## Logical definition
K03146 K03147 K14153 K22911 K00949

## Pathways
  Thiamine metabolism (map00730)
  Metabolic pathways (map01100)
  Biosynthesis of cofactors (map01240)

## References
  Goyer A. Thiamine in plants: aspects of its metabolism and functions. Phytochemistry 71:1615-24 (2010) doi:10.1016/j.phytochem.2010.06.022
